# SREBF2 (sterol regulatory element binding transcription factor 2)

Organism: Homo sapiens
Source: CollecTRI
Content: signed transcription factor to target gene interactions collected from curated and text-mined resources

Activated targets (61):
- AACS (acetoacetyl-CoA synthetase): ExTRI, NTNU curated (sign from the factor's usual mode); PMID 22985732
- ABCA3 (ATP binding cassette subfamily A member 3): ExTRI, NTNU curated, Pavlidis2021; PMID 17890326
- ABCA7 (ATP binding cassette subfamily A member 7): ExTRI, NTNU curated (sign from the factor's usual mode); PMID 16788211
- ACLY (ATP citrate lyase): ExTRI, NTNU curated, TFactS; PMID 10777536, 10801800
- ACOT7 (acyl-CoA thioesterase 7): DoRothEA-A, ExTRI, GEREDB, HTRI, NTNU curated, TRRUST; PMID 16335799
- ACR (acrosin): ExTRI, NTNU curated, TFactS; PMID 15572673
- ACSL1 (acyl-CoA synthetase long chain family member 1): TFactS; PMID 11739104
- ACSS2 (acyl-CoA synthetase short chain family member 2): TFactS; PMID 11435428
- APOA2 (apolipoprotein A2): ExTRI, NTNU curated; PMID 9927745
- CASP2 (caspase 2): ExTRI, NTNU curated; PMID 16387548
- CASP7 (caspase 7): HTRI (sign from the factor's usual mode); PMID 19323650
- CETP (cholesteryl ester transfer protein): NTNU curated, TFactS; PMID 10393213
- CYP4F2 (cytochrome P450 family 4 subfamily F member 2): TFactS; PMID 17142457
- CYP51A1 (cytochrome P450 family 51 subfamily A member 1): ExTRI, NTNU curated; PMID 24353279
- DDAH1 (dimethylarginine dimethylaminohydrolase 1): ExTRI, NTNU curated; PMID 19915177
- DHCR24 (24-dehydrocholesterol reductase): ExTRI, NTNU curated (sign from the factor's usual mode); PMID 22809995
- EBP (EBP cholestenol delta-isomerase): TFactS; PMID 12855700
- FABP6 (fatty acid binding protein 6): TRRUST (sign from the factor's usual mode); PMID 11684682
- FAS (Fas cell surface death receptor): TRRUST (sign from the factor's usual mode); PMID 9300785
- FASN (fatty acid synthase): NTNU curated, TFactS; PMID 12177166, 16007182, 18413311
- FDFT1 (farnesyl-diphosphate farnesyltransferase 1): ExTRI, NTNU curated, TFactS, TRRUST; PMID 11008488, 11111077, 18413311, 9575211
- FDPS (farnesyl diphosphate synthase): ExTRI, GEREDB, NTNU curated, TFactS, TRRUST; PMID 12177166, 20450493
- G6PD (glucose-6-phosphate dehydrogenase): TFactS; PMID 12177166
- HMGCR (3-hydroxy-3-methylglutaryl-CoA reductase): DoRothEA-A, ExTRI, GEREDB, NTNU curated, SIGNOR, TRRUST; PMID 17448444, 18413311, 19288057, 20936497, 21944868, 31848472
- HMGCS1 (3-hydroxy-3-methylglutaryl-CoA synthase 1): ExTRI, NTNU curated, TFactS; PMID 12177166, 23709690
- HMGCS2 (3-hydroxy-3-methylglutaryl-CoA synthase 2): ExTRI, NTNU curated; PMID 15721010
- HMOX1 (heme oxygenase 1): ExTRI, NTNU curated (sign from the factor's usual mode); PMID 17452746
- IDH1 (isocitrate dehydrogenase (NADP(+)) 1): ExTRI, NTNU curated, SIGNOR; PMID 12923220
- INSIG1 (insulin induced gene 1): TFactS; PMID 15073165
- KPNB1 (karyopherin subunit beta 1): ExTRI, NTNU curated (sign from the factor's usual mode); PMID 10397761
- LDLR (low density lipoprotein receptor): DoRothEA-A, ExTRI, GEREDB, NTNU curated, SIGNOR, TFactS, TRRUST; PMID 10455139, 11149418, 11234460, 12149270, 12177166, 15358760, 15486308, 16697011, 17448444, 18413311, 19808779, 20855588 and 5 more
- LIPC (lipase C, hepatic type): NTNU curated, TRRUST (sign from the factor's usual mode); PMID 15721010, 22253973
- LRP1B (LDL receptor related protein 1B): HTRI (sign from the factor's usual mode); PMID 16697011
- ME1 (malic enzyme 1): TFactS; PMID 12177166
- MVK (mevalonate kinase): TFactS; PMID 17300749
- NPC1 (NPC intracellular cholesterol transporter 1): ExTRI, GEREDB, NTNU curated, TFactS; PMID 18272928
- NPC1L1 (NPC1 like intracellular cholesterol transporter 1): DoRothEA-A, ExTRI, HTRI, NTNU curated, SIGNOR, TFactS, TRRUST; PMID 18080173, 20460578, 20953676, 21123766, 21527728
- NR0B2 (nuclear receptor subfamily 0 group B member 2): ExTRI, NTNU curated; PMID 15123650
- NR1H2 (nuclear receptor subfamily 1 group H member 2): GEREDB (sign from the factor's usual mode); PMID 16936198
- NR1H3 (nuclear receptor subfamily 1 group H member 3): GEREDB (sign from the factor's usual mode); PMID 16936198
- PCSK9 (proprotein convertase subtilisin/kexin type 9): DoRothEA-A, ExTRI, NTNU curated, SIGNOR, TRRUST; PMID 17448444, 17921436, 21123766, 22288532
- PCYT1A (phosphate cytidylyltransferase 1A, choline): TFactS; PMID 11483628
- PCYT2 (phosphate cytidylyltransferase 2, ethanolamine): TFactS; PMID 11483628
- PLA2G6 (phospholipase A2 group VI): ExTRI, NTNU curated, TFactS; PMID 15450207
- PMVK (phosphomevalonate kinase): TFactS (sign from the factor's usual mode); PMID 17300749
- PON1 (paraoxonase 1): DoRothEA-A, ExTRI, HTRI, NTNU curated, SIGNOR, TRRUST; PMID 20728021
- PON2 (paraoxonase 2): ExTRI, NTNU curated, SIGNOR, TRRUST; PMID 19497963
- PPARG (peroxisome proliferator activated receptor gamma): ExTRI, GEREDB, NTNU curated, TRRUST (sign from the factor's usual mode); PMID 10409739
- PRSS8 (serine protease 8): ExTRI, GEREDB, NTNU curated, TRRUST; PMID 16541421, 16806080
- PTGS2 (prostaglandin-endoperoxide synthase 2): TFactS; PMID 15716578
- SCARB1 (scavenger receptor class B member 1): ExTRI, GEREDB, NTNU curated; PMID 15486308
- SND1 (staphylococcal nuclease and tudor domain containing 1): SIGNOR; PMID 29296233
- SQLE (squalene epoxidase): DoRothEA-A, ExTRI, NTNU curated, SIGNOR, TFactS; PMID 12083769, 17027328, 31848472
- SRD5A2 (steroid 5 alpha-reductase 2): ExTRI, NTNU curated; PMID 19500568
- SREBF1 (sterol regulatory element binding transcription factor 1): TFactS; PMID 10918064
- SREBF2 (sterol regulatory element binding transcription factor 2): TFactS; PMID 8900111
- STAR (steroidogenic acute regulatory protein): NTNU curated, TFactS; PMID 11250933
- STARD4 (StAR related lipid transfer domain containing 4): TFactS; PMID 15760897
- THRSP (thyroid hormone responsive): TFactS; PMID 12177166
- TM7SF2 (transmembrane 7 superfamily member 2): GEREDB, TFactS; PMID 16784888, 20138239
- UCP2 (uncoupling protein 2): ExTRI, GEREDB, NTNU curated; PMID 19082571, 24417972

Repressed targets (10):
- ABCA1 (ATP binding cassette subfamily A member 1): ExTRI, NTNU curated, TFactS, TRRUST; PMID 15358760, 15922656, 16901265, 17526932
- CYP8B1 (cytochrome P450 family 8 subfamily B member 1): TFactS; PMID 11741989
- ABCG8 (ATP binding cassette subfamily G member 8): SIGNOR, TRRUST; PMID 21123766
- LRP1 (LDL receptor related protein 1): DoRothEA-A, ExTRI, GEREDB, HTRI, NTNU curated, SIGNOR, TFactS, TRRUST; PMID 16697011, 20980003, 24529141
- ABCG5 (ATP binding cassette subfamily G member 5): SIGNOR, TRRUST; PMID 21123766
- HNF4A (hepatocyte nuclear factor 4 alpha): ExTRI, NTNU curated, TRRUST; PMID 19179483
- USF1 (upstream transcription factor 1): ExTRI, NTNU curated; PMID 22253973
- PCK1 (phosphoenolpyruvate carboxykinase 1): TFactS; PMID 14744869
- FGF19 (fibroblast growth factor 19): ExTRI, NTNU curated; PMID 24321096
- MTTP (microsomal triglyceride transfer protein): DoRothEA-A, HTRI, TFactS, TRRUST; PMID 10455139
